Phenmetrazine hydrochloride (USP)
KEGG drug D05454
Also called: Preludin (TN)

Properties:
* Formula: C11H15NO. HCl
* Exact mass: 213.0920
* Mol weight: 213.70

Efficacy:
* Appetite suppressant, Monoamine releaser

Targets:
* SLC6A3 (DAT1)
* SLC6A2 (NAT1)

Pathways of the targets:
* Synaptic vesicle cycle (hsa04721)
* Dopaminergic synapse (hsa04728)

Class:
* Gastrointestinal agent
* DG01705  Anoretic
* DG01704  Phenethylamine anorexic

Classification:
* Drug groups > Gastrointestinal agent > DG01705  Anoretic > DG01704  Phenethylamine anorexic
* Target-based classification of drugs > Transporters > Solute carrier family > SLC6 > SLC6A2 (NAT1)
* Target-based classification of drugs > Transporters > Solute carrier family > SLC6 > SLC6A3 (DAT1)

Cross-references:
* CAS: 1707-14-8
* PubChem: 47207123
* ChEBI: 8068
* LigandBox: D05454
* J-GLOBAL: J473.008I
